Relations of Homo sapiens MIR541 in Comparative Toxicogenomics Database, through Pathway Commons

MIR541 is affected by benzo[a]pyrene [PMID 27901495].